Protein complexes predicted from mass spectrometry experiments, hu.MAP 3.0, confidence level 6 of 6 (1 is the highest)
Organism: Homo sapiens
Each line gives the genes, then the name.

U2AF1, FAM133B, U2AF1L4, RRP36 -> Complex 14245.1
RGS8, INPP4A, SORCS2, NXF3, NXT2 -> Complex 14246.1
MAPK13, MAPK12, MYLK3, FAM222A, FAM222B, NLK, SHANK2 -> Complex 14247.1
DEFB121, NHLRC3 -> Complex 14248.1
RND2, ASTE1, DDI2, USP47 -> Complex 14249.1
OC90, TMEM178A, GSTCD -> Complex 14250.1
SLC22A8, ORMDL1 -> Complex 14251.1
ACSBG1, CIMAP1A, ANKRD50 -> Complex 14252.1
LY6G5C, LY6G5B, SPOCK2, Q9BXT5 -> Complex 14253.1
C2orf72, INPP4B, TMEM151A, DTWD1 -> Complex 14254.1
ITPKA, CAMK2G -> Complex 14255.1
ARFGAP2, TSSK6, ARFGAP3 -> Complex 14256.1
NSF, SENP8 -> Complex 14257.1
SFT2D2, XCL1, SPOPL, HOMER3 -> Complex 14258.1
PFN2, NKX2-5, SESN1 -> Complex 14259.1
GAL3ST1, CHST8, JMJD4 -> Complex 14260.1
ERC2, TBX1, MFAP4, RIPPLY3, TLE1, TLE2, TLE3, TLE4, EN1, TLE5, RIPPLY1, HES1, HLX, RIPPLY2, TIFA, HES4 -> Complex 14261.1
PPP1R12B, GMDS, GSTP1 -> Complex 14262.1
GRB14, EPDR1, PCDHGC5 -> Complex 14263.1
MTREX, EXOSC9, EXOSC2, C1D, EXOSC7, WDR43, EXOSC6, ZCCHC8, WDR75, UTP15, DIS3L, UTP4, EXOSC8, MPHOSPH6, NOL11, EXOSC4, EXOSC5, EXOSC3, EXOSC1, HBS1L -> Complex 14264.1
SAG, ARRB2, ARR3, ARRB1, BRPF1 -> Complex 14265.1
BCAT2, CCL14, DNLZ, SERPINB11 -> Complex 14266.1
PAGE1, MAP4K2, NAA30, NAA35, NAA38, ISYNA1 -> Complex 14267.1
A6ND20, A6NL58, DCX, LPL, XDH, EEF2KMT, MTRFR -> Complex 14268.1
SH2D1B, SEMA7A, MT-ND6, BCAM, SIRPA, ROR1, SIRPB1, IGDCC3, ZSWIM2, SECTM1, ADGRA2, JAM3, SIRPG, CLEC4A, PCDHB13, ROBO1 -> Complex 14269.1
GTPBP1, BUD23, NEMF, EIF5B, GIGYF1, PSIP1, BANF1, SFPQ, MPG, DEK, PRRC2A, G3BP1, PDAP1, UBAP2L, CAPRIN1, USP10, NONO, IFI16, TSLIG3B, ESCO2, FAM133B, HABP4, GIGYF2, YTHDF3, MTDH, ZNF598, PROSER1, ZNF677, ZC3H7A, SERBP1, TSLIG3A, ABCF1, ZC3H15, PSPC1, DDX1, KAT6A, IFI27L1, CCDC124, TMA16, TSLIG2, LSG1, CDC42SE1, G3BP2, RTRAF, DRG1, RTCB, ORC6 -> Complex 14270.1
HSP90B1, OGN, PDIA6, ADAMTS17 -> Complex 14271.1
GPX1, SAXO4 -> Complex 14272.1
STAT2, IRF9, GLIPR2, WARS2 -> Complex 14273.1
RAB19, ATG12, RAB33A, SPIDR, ZSWIM7, KAZN, ATG16L1, SWSAP1, TECPR1, ATG16L2, RAB33B, ATG5, ATG3, WIPI2 -> Complex 14274.1
VCL, PGM1 -> Complex 14275.1
CPE, LEP, LEPR, TAFA2 -> Complex 14276.1
C19orf38, PTGFR, TBC1D20, ALKBH7, DNAJC5, PLAAT1 -> Complex 14277.1
CBR3, CYP2E1, ANXA4, CBR1, TMEM135, SMPD3 -> Complex 14278.1
FAM107A, FKBPL -> Complex 14279.1
ANKRD13D, MRGPRX4, FKBP11, FAM153A -> Complex 14280.1
AP3B1, AP3D1, AP3M2, AP3S2, AP3B2, EPB41L3, AP3M1 -> Complex 14281.1
B7WP89, CABP2, CABP1 -> Complex 14282.1
NUDT1, ACY1 -> Complex 14283.1
KANSL1L, PHF20L1, C9JHY2, KANSL1, MCRS1, PHF20, KAT8, KANSL2, DUS2, KANSL3 -> Complex 14284.1
